Curated chemical-gene interactions, Comparative Toxicogenomics Database (part 2 of 2)
Organism: Gallus gallus

- [the compound co-treated with Selenium deficiency] results in decreased expression of HMGCS1 protein (PMID 33348051)
- [the compound co-treated with Selenium deficiency] results in decreased expression of HMGCS2 protein (PMID 33348051)
- [the compound co-treated with Selenium deficiency] results in decreased expression of HNMT protein (PMID 33348051)
- [the compound co-treated with Selenium deficiency] results in increased expression of HNRNPK protein (PMID 33348051)
- [the compound co-treated with Selenium deficiency] results in increased expression of HOGA1 protein (PMID 33348051)
- [the compound co-treated with Selenium deficiency] results in decreased expression of HPD protein (PMID 33348051)
- [the compound co-treated with Selenium deficiency] results in decreased expression of HPS5 protein (PMID 33348051)
- [the compound co-treated with Selenium deficiency] results in decreased expression of HSD17B10 protein (PMID 33348051)
- [the compound co-treated with Selenium deficiency] results in decreased expression of HSD17B11 protein (PMID 33348051)
- [the compound co-treated with Selenium deficiency] results in increased expression of HSD17B12 protein (PMID 33348051)
- [the compound co-treated with Selenium deficiency] results in increased expression of HSP90AA1 protein (PMID 33348051)
- [the compound co-treated with Selenium deficiency] results in increased expression of HSPA4 protein (PMID 33348051)
- [the compound co-treated with Selenium deficiency] results in increased expression of HSPG2 protein (PMID 33348051)
- [the compound co-treated with Selenium deficiency] results in decreased expression of IARS protein (PMID 33348051)
- [the compound co-treated with Selenium deficiency] results in decreased expression of IDH1 protein (PMID 33348051)
- [the compound co-treated with Selenium deficiency] results in decreased expression of IDH2 protein (PMID 33348051)
- [the compound co-treated with Selenium deficiency] results in decreased expression of IDH3B protein (PMID 33348051)
- [the compound co-treated with Selenium deficiency] results in increased expression of IGSF9 protein (PMID 33348051)
- [the compound co-treated with Selenium deficiency] results in decreased expression of INF2 protein (PMID 33348051)
- [the compound co-treated with Selenium deficiency] results in decreased expression of IQGAP2 protein (PMID 33348051)
- [the compound co-treated with Selenium deficiency] results in decreased expression of IVD protein (PMID 33348051)
- [the compound co-treated with Selenium deficiency] results in increased expression of KARS1 protein (PMID 33348051)
- [the compound co-treated with Selenium deficiency] results in increased expression of KRT24 protein (PMID 33348051)
- [the compound co-treated with Selenium deficiency] results in increased expression of KRT40 protein (PMID 33348051)
- [the compound co-treated with Selenium deficiency] results in increased expression of KRT7 protein (PMID 33348051)
- [the compound co-treated with Selenium deficiency] results in increased expression of LAD1 protein (PMID 33348051)
- [the compound co-treated with Selenium deficiency] results in increased expression of LCMT1 protein (PMID 33348051)
- [the compound co-treated with Selenium deficiency] results in decreased expression of LDHA protein (PMID 33348051)
- [the compound co-treated with Selenium deficiency] results in decreased expression of LDHB protein (PMID 33348051)
- [the compound co-treated with Selenium deficiency] results in increased expression of LIMA1 protein (PMID 33348051)
- [the compound co-treated with Selenium deficiency] results in increased expression of LIMS2 protein (PMID 33348051)
- [the compound co-treated with Selenium deficiency] results in increased expression of LMNA protein (PMID 33348051)
- [the compound co-treated with Selenium deficiency] results in decreased expression of LNAT protein (PMID 33348051)
- [the compound co-treated with Selenium deficiency] results in increased expression of LPP protein (PMID 33348051)
- [the compound co-treated with Selenium deficiency] results in increased expression of LRP1 protein (PMID 33348051)
- [the compound co-treated with Selenium deficiency] results in decreased expression of LRPPRC protein (PMID 33348051)
- [the compound co-treated with Selenium deficiency] results in increased expression of LSM4 protein (PMID 33348051)
- [the compound co-treated with Selenium deficiency] results in increased expression of LSP1P1 protein (PMID 33348051)
- [the compound co-treated with Selenium deficiency] results in increased expression of LSS protein (PMID 33348051)
- [the compound co-treated with Selenium deficiency] results in increased expression of LTA4H protein (PMID 33348051)
- [the compound co-treated with Selenium deficiency] results in increased expression of LUM protein (PMID 33348051)
- [the compound co-treated with Selenium deficiency] results in increased expression of LYN protein (PMID 33348051)
- [the compound co-treated with Selenium deficiency] results in decreased expression of MAOB protein (PMID 33348051)
- [the compound co-treated with Selenium deficiency] results in decreased expression of MARC1 protein (PMID 33348051)
- [the compound co-treated with Selenium deficiency] results in increased expression of MARCKS protein (PMID 33348051)
- [the compound co-treated with Selenium deficiency] results in decreased expression of MAT1A protein (PMID 33348051)
- [the compound co-treated with Selenium deficiency] results in decreased expression of MCCC2 protein (PMID 33348051)
- [the compound co-treated with Selenium deficiency] results in decreased expression of MDH1 protein (PMID 33348051)
- [the compound co-treated with Selenium deficiency] results in decreased expression of ME1 protein (PMID 33348051)
- [the compound co-treated with Selenium deficiency] results in increased expression of MFF protein (PMID 33348051)
- [the compound co-treated with Selenium deficiency] results in increased expression of MIA2 protein (PMID 33348051)
- [the compound co-treated with Selenium deficiency] results in decreased expression of MPST protein (PMID 33348051)
- [the compound co-treated with Selenium deficiency] results in decreased expression of MSRB1 protein (PMID 33348051)
- [the compound co-treated with Selenium deficiency] results in decreased expression of MT4 protein (PMID 33348051)
- [the compound co-treated with Selenium deficiency] results in decreased expression of MTHFD1 protein (PMID 33348051)
- [the compound co-treated with Selenium deficiency] results in decreased expression of MTHFD1L protein (PMID 33348051)
- [the compound co-treated with Selenium deficiency] results in increased expression of MTM1 protein (PMID 33348051)
- [the compound co-treated with Selenium deficiency] results in decreased expression of MTP protein (PMID 33348051)
- [the compound co-treated with Selenium deficiency] results in increased expression of MYH10 protein (PMID 33348051)
- [the compound co-treated with Selenium deficiency] results in increased expression of MYH9 protein (PMID 33348051)
- [the compound co-treated with Selenium deficiency] results in increased expression of MYL6 protein (PMID 33348051)
- [the compound co-treated with Selenium deficiency] results in decreased expression of NADK2 protein (PMID 33348051)
- [the compound co-treated with Selenium deficiency] results in increased expression of NAMPTP1 protein (PMID 33348051)
- [the compound co-treated with Selenium deficiency] results in increased expression of NARS protein (PMID 33348051)
- [the compound co-treated with Selenium deficiency] results in increased expression of NCSTN protein (PMID 33348051)
- [the compound co-treated with Selenium deficiency] results in decreased expression of NDUFA10 protein (PMID 33348051)
- [the compound co-treated with Selenium deficiency] results in decreased expression of NDUFA12 protein (PMID 33348051)
- [the compound co-treated with Selenium deficiency] results in decreased expression of NDUFA7 protein (PMID 33348051)
- [the compound co-treated with Selenium deficiency] results in decreased expression of NDUFA9 protein (PMID 33348051)
- [the compound co-treated with Selenium deficiency] results in decreased expression of NDUFB5 protein (PMID 33348051)
- [the compound co-treated with Selenium deficiency] results in decreased expression of NDUFS8 protein (PMID 33348051)
- [the compound co-treated with Selenium deficiency] results in decreased expression of NDUFV1 protein (PMID 33348051)
- [the compound co-treated with Selenium deficiency] results in increased expression of NF1 protein (PMID 33348051)
- [the compound co-treated with Selenium deficiency] results in increased expression of NID1 protein (PMID 33348051)
- [the compound co-treated with Selenium deficiency] results in decreased expression of NIPSNAP1 protein (PMID 33348051)
- [the compound co-treated with Selenium deficiency] results in decreased expression of NIPSNAP3A protein (PMID 33348051)
- [the compound co-treated with Selenium deficiency] results in increased expression of NME2 protein (PMID 33348051)
- [the compound co-treated with Selenium deficiency] results in decreased expression of NNT protein (PMID 33348051)
- [the compound co-treated with Selenium deficiency] results in decreased expression of NT5DC4 protein (PMID 33348051)
- [the compound co-treated with Selenium deficiency] results in increased expression of NUBPL protein (PMID 33348051)
- [the compound co-treated with Selenium deficiency] results in increased expression of NUMB protein (PMID 33348051)
- [the compound co-treated with Selenium deficiency] results in increased expression of NUP153 protein (PMID 33348051)
- [the compound co-treated with Selenium deficiency] results in increased expression of NUP205 protein (PMID 33348051)
- [the compound co-treated with Selenium deficiency] results in increased expression of PA2G4 protein (PMID 33348051)
- [the compound co-treated with Selenium deficiency] results in decreased expression of PAH protein (PMID 33348051)
- [the compound co-treated with Selenium deficiency] results in increased expression of PAICS protein (PMID 33348051)
- [the compound co-treated with Selenium deficiency] results in increased expression of PARP1 protein (PMID 33348051)
- [the compound co-treated with Selenium deficiency] results in decreased expression of PBLD protein (PMID 33348051)
- [the compound co-treated with Selenium deficiency] results in increased expression of PBRM1 protein (PMID 33348051)
- [the compound co-treated with Selenium deficiency] results in decreased expression of PCCB protein (PMID 33348051)
- [the compound co-treated with Selenium deficiency] results in increased expression of PCK1 protein (PMID 33348051)
- [the compound co-treated with Selenium deficiency] results in increased expression of PDCD10 protein (PMID 33348051)
- [the compound co-treated with Selenium deficiency] results in decreased expression of PDHA2 protein (PMID 33348051)
- [the compound co-treated with Selenium deficiency] results in decreased expression of PDIA4 protein (PMID 33348051)
- [the compound co-treated with Selenium deficiency] results in decreased expression of PDK3 protein (PMID 33348051)
- [the compound co-treated with Selenium deficiency] results in decreased expression of PDK4 protein (PMID 33348051)
- [the compound co-treated with Selenium deficiency] results in increased expression of PDP2 protein (PMID 33348051)
- [the compound co-treated with Selenium deficiency] results in increased expression of PDPK1 protein (PMID 33348051)
- [the compound co-treated with Selenium deficiency] results in increased expression of PEF1 protein (PMID 33348051)
- [the compound co-treated with Selenium deficiency] results in decreased expression of PGK2 protein (PMID 33348051)
- [the compound co-treated with Selenium deficiency] results in decreased expression of PGM1 protein (PMID 33348051)
- [the compound co-treated with Selenium deficiency] results in increased expression of PHKA1 protein (PMID 33348051)
- [the compound co-treated with Selenium deficiency] results in increased expression of PLBD1 protein (PMID 33348051)
- [the compound co-treated with Selenium deficiency] results in increased expression of PLCB1 protein (PMID 33348051)
- [the compound co-treated with Selenium deficiency] results in increased expression of PLEKHA5 protein (PMID 33348051)
- [the compound co-treated with Selenium deficiency] results in increased expression of PLIN2 protein (PMID 33348051)
- [the compound co-treated with Selenium deficiency] results in increased expression of PLPP3 protein (PMID 33348051)
- [the compound co-treated with Selenium deficiency] results in increased expression of PLXNB2 protein (PMID 33348051)
- [the compound co-treated with Selenium deficiency] results in increased expression of PODXL protein (PMID 33348051)
- [the compound co-treated with Selenium deficiency] results in increased expression of POR protein (PMID 33348051)
- [the compound co-treated with Selenium deficiency] results in decreased expression of PPA2 protein (PMID 33348051)
- [the compound co-treated with Selenium deficiency] results in decreased expression of PRPS2 protein (PMID 33348051)
- [the compound co-treated with Selenium deficiency] results in increased expression of PSME3 protein (PMID 33348051)
- [the compound co-treated with Selenium deficiency] results in increased expression of PTGES3L protein (PMID 33348051)
- [the compound co-treated with Selenium deficiency] results in decreased expression of PTGR1 protein (PMID 33348051)
- [the compound co-treated with Selenium deficiency] results in decreased expression of QDPR protein (PMID 33348051)
- [the compound co-treated with Selenium deficiency] results in increased expression of RAB1B protein (PMID 33348051)
- [the compound co-treated with Selenium deficiency] results in decreased expression of RACK1 protein (PMID 33348051)
- [the compound co-treated with Selenium deficiency] results in decreased expression of RBP4 protein (PMID 33348051)
- [the compound co-treated with Selenium deficiency] results in decreased expression of RDH16 protein (PMID 33348051)
- [the compound co-treated with Selenium deficiency] results in increased expression of RIPK1 protein (PMID 33348051)
- [the compound co-treated with Selenium deficiency] results in increased expression of RIPK2 protein (PMID 33348051)
- [the compound co-treated with Selenium deficiency] results in increased expression of RNF114 protein (PMID 33348051)
- [the compound co-treated with Selenium deficiency] results in increased expression of RNPEP protein (PMID 33348051)
- [the compound co-treated with Selenium deficiency] results in decreased expression of RPL10A protein (PMID 33348051)
- [the compound co-treated with Selenium deficiency] results in decreased expression of RPL23A protein (PMID 33348051)
- [the compound co-treated with Selenium deficiency] results in decreased expression of RPL24 protein (PMID 33348051)
- [the compound co-treated with Selenium deficiency] results in decreased expression of RPL5 protein (PMID 33348051)
- [the compound co-treated with Selenium deficiency] results in decreased expression of RPL8 protein (PMID 33348051)
- [the compound co-treated with Selenium deficiency] results in decreased expression of RPN2 protein (PMID 33348051)
- [the compound co-treated with Selenium deficiency] results in decreased expression of RPS23 protein (PMID 33348051)
- [the compound co-treated with Selenium deficiency] results in decreased expression of RPS3 protein (PMID 33348051)
- [the compound co-treated with Selenium deficiency] results in decreased expression of RPS3A protein (PMID 33348051)
- [the compound co-treated with Selenium deficiency] results in increased expression of RRM1 protein (PMID 33348051)
- [the compound co-treated with Selenium deficiency] results in increased expression of S100A6 protein (PMID 33348051)
- [the compound co-treated with Selenium deficiency] results in decreased expression of SCARI94 protein (PMID 33348051)
- [the compound co-treated with Selenium deficiency] results in decreased expression of SDHA protein (PMID 33348051)
- [the compound co-treated with Selenium deficiency] results in decreased expression of SDHB protein (PMID 33348051)
- [Selenium deficiency co-treated with the compound] results in decreased expression of SELENOI mRNA (PMID 34116104)
- [the compound co-treated with Selenium deficiency] results in increased expression of SEPTIN7 protein (PMID 33348051)
- [the compound co-treated with Selenium deficiency] results in increased expression of SERPINH1 protein (PMID 33348051)
- [Selenium deficiency co-treated with the compound] results in increased expression of SLC11A2 mRNA (PMID 34116104)
- [the compound co-treated with Selenium deficiency] results in decreased expression of SLC25A13 protein (PMID 33348051)
- [the compound co-treated with Selenium deficiency] results in decreased expression of SLC25A20 protein (PMID 33348051)
- [the compound co-treated with Selenium deficiency] results in decreased expression of SNX8 protein (PMID 33348051)
- [the compound co-treated with Selenium deficiency] results in increased expression of SPECC1L protein (PMID 33348051)
- [Selenium deficiency co-treated with the compound] results in increased expression of SPS2 mRNA (PMID 34116104)
- [the compound co-treated with Selenium deficiency] results in increased expression of STX12 protein (PMID 33348051)
- [the compound co-treated with Selenium deficiency] results in increased expression of SUCLA2 protein (PMID 33348051)
- [the compound co-treated with Selenium deficiency] results in decreased expression of SUCLG2 protein (PMID 33348051)
- [the compound co-treated with Selenium deficiency] results in decreased expression of SULT protein (PMID 33348051)
- [the compound co-treated with Selenium deficiency] results in increased expression of SYAP1 protein (PMID 33348051)
- [the compound co-treated with Selenium deficiency] results in decreased expression of TARS protein (PMID 33348051)
- [the compound co-treated with Selenium deficiency] results in decreased expression of TBCA protein (PMID 33348051)
- [the compound co-treated with Selenium deficiency] results in increased expression of TCERG1 protein (PMID 33348051)
- [the compound co-treated with Selenium deficiency] results in increased expression of TCP1 protein (PMID 33348051)
- the compound inhibits the reaction [Selenium deficiency results in increased expression of TF mRNA] (PMID 34116104)
- [Selenium deficiency co-treated with the compound] results in increased expression of TFRC mRNA (PMID 34116104)
- [the compound co-treated with Selenium deficiency] results in decreased expression of TKFC protein (PMID 33348051)
- [the compound co-treated with Selenium deficiency] results in increased expression of TKTL1 protein (PMID 33348051)
- [the compound co-treated with Selenium deficiency] results in increased expression of TM9SF4 protein (PMID 33348051)
- [the compound co-treated with Selenium deficiency] results in decreased expression of TMA16 protein (PMID 33348051)
- Sodium Selenite inhibits the reaction [the compound results in increased expression of TMBIM1 mRNA] (PMID 25261862)
- [the compound co-treated with Selenium deficiency] results in decreased expression of TPI1 protein (PMID 33348051)
- [the compound co-treated with Selenium deficiency] results in increased expression of TPT1 protein (PMID 33348051)
- [the compound co-treated with Selenium deficiency] results in increased expression of TRIO protein (PMID 33348051)
- [the compound co-treated with Selenium deficiency] results in decreased expression of TST protein (PMID 33348051)
- [the compound co-treated with Selenium deficiency] results in increased expression of TXNDC17 protein (PMID 33348051)
- [Selenium deficiency co-treated with the compound] results in decreased expression of TXNRD2 mRNA (PMID 34116104)
- [Selenium deficiency co-treated with the compound] results in decreased expression of TXNRD3 mRNA (PMID 34116104)
- [the compound co-treated with Selenium deficiency] results in decreased expression of UPB1 protein (PMID 33348051)
- [the compound co-treated with Selenium deficiency] results in decreased expression of UQCRC1 protein (PMID 33348051)
- [the compound co-treated with Selenium deficiency] results in decreased expression of UQCRC2 protein (PMID 33348051)
- [the compound co-treated with Selenium deficiency] results in decreased expression of UQCRFS1 protein (PMID 33348051)
- [the compound co-treated with Selenium deficiency] results in decreased expression of UROC1 protein (PMID 33348051)
- [the compound co-treated with Selenium deficiency] results in increased expression of USP19 protein (PMID 33348051)
- [the compound co-treated with Selenium deficiency] results in increased expression of UTP4 protein (PMID 33348051)
- [the compound co-treated with Selenium deficiency] results in increased expression of VCL protein (PMID 33348051)
- [the compound co-treated with Selenium deficiency] results in increased expression of VIM protein (PMID 33348051)
- [the compound co-treated with Selenium deficiency] results in decreased expression of VNN1 protein (PMID 33348051)
- [the compound co-treated with Selenium deficiency] results in decreased expression of VTN protein (PMID 33348051)
- [the compound co-treated with Selenium deficiency] results in increased expression of WASL protein (PMID 33348051)
- [the compound co-treated with Selenium deficiency] results in increased expression of WDR43 protein (PMID 33348051)
- [the compound co-treated with Selenium deficiency] results in increased expression of YTHDF3 protein (PMID 33348051)

Effects on cell and tissue processes:
- the compound results in increased apoptotic process, in Bursa of Fabricius, Cells (PMID 25261862)
- Sodium Selenite inhibits the reaction [the compound results in increased apoptotic process], in Bursa of Fabricius, Cells (PMID 25261862)
- the compound results in decreased cellular metabolic process, in Liver, Cell Line, Tumor (PMID 33348051)
- AKR1B10 protein affects the reaction [the compound results in decreased cellular metabolic process], in Liver, Cell Line, Tumor (PMID 33348051)
- the compound inhibits the reaction [Selenium deficiency results in decreased creatine kinase activity], in Serum (PMID 34116104)
- the compound results in increased creatine kinase activity, in Serum (PMID 34116104)
- [Selenium deficiency co-treated with the compound] affects deoxyguanosine metabolic process, in Liver (PMID 33348051)
- [[Selenium deficiency co-treated with the compound] affects deoxyguanosine metabolic process] which results in increased abundance of 8-Hydroxy-2'-Deoxyguanosine, in Liver (PMID 33348051)
- the compound affects glutathione metabolic process, in Liver (PMID 33348051)
- [the compound affects glutathione metabolic process] which results in decreased abundance of Glutathione, in Liver (PMID 33348051)
- [Selenium deficiency co-treated with the compound] affects glutathione metabolic process, in Liver (PMID 33348051)
- [Selenium deficiency co-treated with the compound] affects glutathione metabolic process, in Serum (PMID 34116104)
- [[Selenium deficiency co-treated with the compound] affects glutathione metabolic process] which results in decreased abundance of Glutathione, in Liver (PMID 33348051)
- [[Selenium deficiency co-treated with the compound] affects glutathione metabolic process] which results in decreased abundance of Glutathione, in Serum (PMID 34116104)
- [Selenium deficiency co-treated with the compound] results in decreased glutathione peroxidase activity, in Liver (PMID 33348051)
- [Selenium deficiency co-treated with the compound] results in decreased glutathione peroxidase activity, in Heart (PMID 34116104)
- the compound results in increased lipid catabolic process, in Liver (PMID 29327633)
- [the compound co-treated with Selenium deficiency] results in increased thioredoxin-disulfide reductase activity, in Liver (PMID 33348051)

Compound: Aflatoxin B1 (MeSH D016604)
